Organism: Deinococcus geothermalis (strain DSM 11300 / CIP 105573 / AG-3a)

Sub-pathway: L-tryptophan from chorismate
Step 2 of 5: Anthranilate phosphoribosyltransferase, gene trpD (Dgeo_0986), UniProt Q1IZP8, EC 2.4.2.18
  N-(5-phospho-beta-D-ribosyl)anthranilate + diphosphate = 5-phospho-alpha-D-ribose 1-diphosphate + anthranilate [RHEA:11768]
  Cofactors: Mg(2+)
  Evidence for the pathway: by sequence model

Pathway: L-tryptophan biosynthesis (amino-acid biosynthesis) in Deinococcus geothermalis (strain DSM 11300 / CIP 105573 / AG-3a).
